MNXR202199: reaction in the MetaNetX namespace

Reaction: holo-[ACP] (MNXM1091285) + (3R)-3-isocyanylbutanoyl-AMP (MNXM1378606) = (3R)-3-isocyanylbutanoyl-[ACP] (MNXM1563401) + AMP (MNXM728294)
Not balanced or not checked.

The same reaction in each source database:
- Rhea 74983: (3R)-3-isocyanylbutanoyl-AMP + holo-[ACP] = (3R)-3-isocyanylbutanoyl-[ACP] + AMP + H(+)
